glucuronolactone reductase
Rhea reaction RHEA:18925

Enzyme classification: EC 1.1.1.20, glucuronolactone reductase
Equation: L-gulono-1,4-lactone + NADP(+) = D-glucurono-3,6-lactone + NADPH + H(+)
Left side:
- L-gulono-1,4-lactone: CHEBI:17587; formula C6H10O6, charge 0; SMILES O=C1O[C@H]([C@@H](O)CO)[C@H](O)[C@@H]1O
- NADP(+) [NADP(3−)]: CHEBI:58349; formula C21H25N7O17P3, charge -3; SMILES NC(=O)c1ccc[n+]([C@@H]2O[C@H](COP(=O)([O-])OP(=O)([O-])OC[C@H]3O[C@@H](n4cnc5c(N)ncnc54)[C@H](OP(=O)([O-])[O-])[C@@H]3O)[C@@H](O)[C@H]2O)c1
Right side:
- D-glucurono-3,6-lactone [D-glucurono-6,3-lactone]: CHEBI:18268; formula C6H8O6, charge 0; SMILES O=C[C@H](O)[C@H]1OC(=O)[C@@H](O)[C@H]1O
- NADPH [NADPH(4−)]: CHEBI:57783; formula C21H26N7O17P3, charge -4; SMILES NC(=O)C1=CN([C@@H]2O[C@H](COP(=O)([O-])OP(=O)([O-])OC[C@H]3O[C@@H](n4cnc5c(N)ncnc54)[C@H](OP(=O)([O-])[O-])[C@@H]3O)[C@@H](O)[C@H]2O)C=CC1
- H(+) [hydron]: CHEBI:15378; formula H, charge 1; SMILES [H+]
Reaction SMILES (left to right): [H][C@]1([C@@H](O)CO)OC(=O)[C@@H](O)[C@H]1O.NC(=O)C1=CC=C[N+]([C@@H]2O[C@H](COP(=O)([O-])OP(=O)([O-])OC[C@H]3O[C@@H](N4C=NC5=C4N=CN=C5N)[C@H](OP(=O)([O-])[O-])[C@@H]3O)[C@@H](O)[C@H]2O)=C1>>[H][C@]1([C@@H](O)C=O)OC(=O)[C@@H](O)[C@H]1O.NC(=O)C1=CN([C@@H]2O[C@H](COP(=O)([O-])OP(=O)([O-])OC[C@H]3O[C@@H](N4C=NC5=C4N=CN=C5N)[C@H](OP(=O)([O-])[O-])[C@@H]3O)[C@@H](O)[C@H]2O)C=CC1.[H+]
Status: approved, chemically balanced.
Gene Ontology function: GO:0047941 glucuronolactone reductase activity
Cross-references: MetaCyc GLUCURONOLACTONE-REDUCTASE-RXN; KEGG R03183
Comment: Published in : Suzuki, K., Mano, Y. and Shimazono, N. Conversion of L-gulonolactone to L-ascorbic acid; properties of the microsomal enzyme in rat liver. J. Biochem. (Tokyo) 48 (1960) 313–315.
Specific form of: a primary alcohol + NADP(+) = an aldehyde + NADPH + H(+) (RHEA:15937)

Enzymes curated in Swiss-Prot (7 proteins, 7 organisms):
- Mus musculus (Mouse): Akr1a1, Aldo-keto reductase family 1 member A1 (Q9JII6; experimental; PMID:22820017)
- Rattus norvegicus (Rat): Akr1a1, Aldo-keto reductase family 1 member A1 (P51635; experimental; PMID:22820017)
- Bos taurus (Bovine): AKR1A1, Aldo-keto reductase family 1 member A1 (Q3ZCJ2; by similarity)
- Cricetulus griseus (Chinese hamster) (Cricetulus barabensis griseus): AKR1A1, Aldo-keto reductase family 1 member A1 (O70473; by similarity)
- Homo sapiens (Human): AKR1A1, Aldo-keto reductase family 1 member A1 (P14550; by similarity)
- Pongo abelii (Sumatran orangutan) (Pongo pygmaeus abelii): AKR1A1, Aldo-keto reductase family 1 member A1 (Q5R5D5; by similarity)
- Sus scrofa (Pig): AKR1A1, Aldo-keto reductase family 1 member A1 (P50578; by similarity)

Literature: PMID:22820017
